MNXR191772: (+)-trans-carveol dehydrogenase

Reaction: a mycofactocinol (MNXM1134531) + (S)-carvone (MNXM1370993) = a mycofactocinone (MNXM1134532) + (1R,5S)-carveol (MNXM1371223)
Not balanced or not checked.
EC numbers: 1.1.98

The same reaction in each source database:
- MetaCyc RXN-9947 ((+)-trans-carveol dehydrogenase): (+)-trans-carveol + a mycofactocinone => (+)-carvone + a mycofactocinol
